MNXR192642: reaction in the MetaNetX namespace

Reaction: diphosphate (MNXM11) + oxidized factor 390-A (MNXM1364103) = oxidized coenzyme F420-2 (MNXM1364226) + ATP (MNXM3)
Mass and charge balanced.
Compounds:
- diphosphate (MNXM11; chebi:33019), HO7P2, charge -3, SMILES [H]OP(=O)([O-])OP(=O)([O-])[O-]
- oxidized factor 390-A (MNXM1364103; metacycM:CPD-10017), C39H42N10O24P2, charge -6, SMILES C[C@H](OP(=O)([O-])OC[C@@H](O)[C@@H](O)[C@@H](O)CN1C2=CC(OP(=O)([O-])OC[C@H]3O[C@@H](N4C=NC5=C(N)N=CN=C54)[C@H](O)[C@@H]3O)=CC=C2C=C2C(=O)[N-]C(=O)N=C21)C(=O)N[C@@H](CCC(=O)N[C@@H](CCC(=O)[O-])C(=O)[O-])C(=O)[O-]
- oxidized coenzyme F420-2 (MNXM1364226; chebi:57922), C29H31N5O18P, charge -5, SMILES C[C@H](OP(=O)([O-])OC[C@@H](O)[C@@H](O)[C@@H](O)CN1C2=CC(O)=CC=C2C=C2C(=O)[N-]C(=O)N=C21)C(=O)N[C@@H](CCC(=O)N[C@@H](CCC(=O)[O-])C(=O)[O-])C(=O)[O-]
- ATP (MNXM3; chebi:30616), C10H12N5O13P3, charge -4, SMILES NC1=NC=NC2=C1N=CN2[C@@H]1O[C@H](COP(=O)([O-])OP(=O)([O-])OP(=O)([O-])[O-])[C@@H](O)[C@H]1O
EC numbers: 2.7.7.M12

The same reaction in each source database:
- MetaCyc RXN-9385: oxidized factor 420-2 + ATP => oxidized factor 390-A + diphosphate
